Automatic matches of the figure's words to Homo sapiens gene names (unchecked): ACE2, PRCP, PREP

Caption: The role of Ang II and its metabolites in the adrenal gland vasculature. Ang II and Ang III dilate adrenal arteries by AT2 receptor-mediated NO release and constrict arteries by AT1 receptor activation. The metabolism of Ang II by aminopeptidases to Ang III augments the vasorelaxation of adrenal arteries. Alternatively, the metabolism of Ang II by carboxypeptidases to Ang (1–7) acts as an inactivation pathway in the adrenal gland by attenuating vasorelaxation. Amino acid sequence of each Ang peptide is indicated in parentheses. PRCP, prolylcarboxypeptidase; PREP, prolylendopeptidase; APN, aminopeptidase N; APB, aminopeptidase B.
Paper: Endothelial Metabolism of Angiotensin II to Angiotensin III, not Angiotensin (1–7), Augments the Vasorelaxation Response in Adrenal Cortical Arteries. Phillip G. Kopf, et al. Endocrinology. 2013 Dec;154(12):4768-4776. PMC3836075, F5
Pathway figure: The role of Ang II and its metabolites in the adrenal gland vasculature
